Caption: Overview of gene therapy strategies for managing cardiac arrhythmias. Gene silencing therapy (left panel) attenuates the expression of pathogenic alleles via antisense oligonucleotides (ASOs) or RNA interference modalities such as small interfering RNAs (siRNAs), thereby counteracting deleterious gain-of-function effects. Gene replacement therapy (middle panel) delivers exogenous wild-type cDNA to restore functional protein levels, effectively addressing haploinsufficiency or complete loss-of-function in monogenic cardiac diseases. Direct genome editing (right panel) enables precise modification of the host genome through CRISPR-Cas9-mediated double-stranded DNA cleavage, base editing for targeted nucleotide substitutions, or prime editing for programmable insertions and deletions without inducing DNA breaks. Additional therapeutic modalities include pathway modulation, which aims to restore homeostasis by targeting key nodes within disease-relevant signaling cascades—often bypassing direct gene correction—and suppression-and-replacement (SupRep) approaches, which concurrently silence both wild-type and mutant alleles using short hairpin RNA, while reintroducing a knockdown-resistant transgene to reconstitute protein function. Optimization strategies across all modalities involve tailored vector selection (e.g., adeno-associated viruses and lipid nanoparticles), cardiac-specific promoters, and advanced delivery systems to enhance myocardial targeting and minimize off-target effects. Abbreviations: AAV, adeno-associated virus; Cas9, CRISPR-associated protein 9; DNA, deoxyribonucleic acid; GST, gene silencing therapy; GRT, gene replacement therapy; LOF, loss-of-function; mRNA, messenger RNA; RISC, RNA-induced silencing complex; RNA, ribonucleic acid; shRNA, short hairpin RNA; siRNA, small interfering RNA; sgRNA, single guide RNA; WT, wild type
Paper: Gene Therapy for Cardiac Arrhythmias: Mechanisms, Modalities and Therapeutic Applications. Paschalis Karakasis, et al. Med Sci (Basel). 2025 Sep;13(3). PMC12372054, F1
Pathway figure: Gene therapy strategies for managing cardiac arrhythmias
